Type: small molecule
Organism: Homo sapiens

Curated causal relations that act on it:
- DAGLA (Diacylglycerol lipase-alpha) up-regulates the quantity of [this small molecule] by chemical modification.
  Evidence (PMID 26787883; Homo sapiens): Diacylglycerol lipases (DAGLα and DAGLβ) convert diacylglycerol to the endocannabinoid [this small molecule].

Regulated entity: 2-arachidonoylglycerol
Identifier: CHEBI:52392